Relations of Homo sapiens NRDC in Comparative Toxicogenomics Database, through Pathway Commons
Gene-to-gene relations here were derived automatically, often by joining two papers through a shared chemical. They need not mean that one gene acts on the other.

NRDC has its expression controlled by FGF2 [PMID 37664457].
NRDC has its state changed by OGA.
NRDC is affected by 1-chloro-2,4-dinitrobenzene; 2-methylcholine [PMID 21179406]; FR900359 [PMID 37730182]; Lactic Acid [PMID 30851411]; acrolein [PMID 32699268, 32845096]; aflatoxin B1 [PMID 30157460]; alpha-pinene [PMID 32699268]; aristolochic acid A [PMID 33212167]; benzo[a]pyrene [PMID 26314263]; bleomycin A5 [PMID 21040473]; cobalt dichloride [PMID 19320972, 26314263]; enzyme inhibitor [PMID 23301498]; formaldehyde [PMID 20655997]; gallic acid [PMID 34408198]; ivermectin [PMID 32959892]; methylmercury chloride [PMID 28001369]; ochratoxin A [PMID 26314263]; ozone [PMID 32699268, 32845096]; paracetamol [PMID 21420995]; thimerosal [PMID 27188386]; tributylstannane [PMID 26314263]; valproic acid [PMID 25979313]; volatile organic compound [PMID 32699268].